MNXR143851: UDPG:o-dihydroxycoumarin 7-O-glucosyltransferase

Reaction: UDP (MNXM1102128) + H(+) (MNXM1) + Cichoriin (MNXM736624) = UDP-alpha-D-glucose (MNXM1364019) + esculetin (MNXM8593)
Mass and charge balanced.
Compounds:
- UDP (MNXM1102128; chebi:58223), C9H11N2O12P2, charge -3, SMILES O=C1C=CN([C@@H]2O[C@H](COP(=O)([O-])OP(=O)([O-])[O-])[C@@H](O)[C@H]2O)C(=O)N1
- H(+) (MNXM1; mnx:PROTON), H, charge 1, SMILES [H+]
- Cichoriin (MNXM736624; chebi:3693), C15H16O9, charge 0, SMILES O=C1C=CC2=CC(O)=C(O[C@@H]3O[C@H](CO)[C@@H](O)[C@H](O)[C@H]3O)C=C2O1
- UDP-alpha-D-glucose (MNXM1364019; chebi:58885), C15H22N2O17P2, charge -2, SMILES O=C1C=CN([C@@H]2O[C@H](COP(=O)([O-])OP(=O)([O-])O[C@H]3O[C@H](CO)[C@@H](O)[C@H](O)[C@H]3O)[C@@H](O)[C@H]2O)C(=O)N1
- esculetin (MNXM8593; chebi:490095), C9H6O4, charge 0, SMILES O=C1C=CC2=CC(O)=C(O)C=C2O1
EC numbers: 2.4.1.104 (o-dihydroxycoumarin 7-O-glucosyltransferase)

The same reaction in each source database:
- MetaCyc RXN-13466 (UDPG:o-dihydroxycoumarin 7-O-glucosyltransferase): UDP-alpha-D-glucose + esculetin => cichoriin + UDP + H+
- ModelSEED rxn48229 (UDPG:o-dihydroxycoumarin 7-O-glucosyltransferase): UDP-glucose + Esculetin = UDP + Cichoriin
